# T-box(Val) regulon

Organism: Staphylococcus haemolyticus JCSC1435
Source: RegPrecise 3
Regulator type: RNA regulatory element
Size: 1 genes in 1 operons
Method: comparative genomics reconstruction; positions are relative to the first gene's start codon

Regulated operons:
- valS. Element: TGAAATATATTATTG... at -261 (score 120.9). Genes: valS (SH1263): Valyl-tRNA synthetase (EC 6.1.1.9).

Biological process: Amino acid metabolism
Effector: Val-tRNA
Regulator family: RF00230
Regulog: T-box(Val) - Staphylococcaceae
